D-Galactosylglycosaminoglycans (cpd26820) in ModelSEED biochemistry

formula C21H31NO19R2S, charge -2; SMILES *C[C@@H]1O[C@H](COS(=O)(=O)[O-])[C@H](O)[C@H](O[C@@H]2O[C@H](C(=O)[O-])C(O)C(O*)C2O[C@@H]2O[C@H](CO)[C@H](O)[C@H](O)C2O)C1NC(C)=O

Synonyms: a D-galactosylglycosaminoglycan

MetaCyc D-Galactosylglycosaminoglycans

Formed in:
- UDP-galactose + Glycosaminoglycans <=> UDP + H+ + D-Galactosylglycosaminoglycans (rxn17613, EC 2.4.1.74)
- Glycosaminoglycans + UDP-D-galactopyranose <=> UDP + H+ + D-Galactosylglycosaminoglycans (rxn46195, EC 2.4.1.74)